Caption: Schematic view of insulin signaling pathway in adipose tissue. Binding of insulin to its receptor on adipocytes triggers the phosphorylation and activation of insulin receptor substrate, which forms a docking site for phosphatidylinositol 3-kinase (PI3K) at the membrane. When docked, PI3K converts phosphatidylinositol 4,5-bisphosphate to phosphatidylinositol 3,4,5-trisphosphate, a second messenger that activates phosphoinositide-dependent protein kinase 1 and recruits Akt (also known as protein kinase B, PKB) to the cell membrane. Consequently, PI3K-AKT/PKB signaling pathway regulates metabolic processes. The red arrows indicate up-regulation (when pointing upward) or down-regulation (when pointing downward) in response to PI3K-AKT/PKB signaling pathway. The Ras-mitogen-activated protein kinase pathway leads to the activation of genes which are involved in cell growth, thereby promoting inflammation and atherogenesis. IRS-1, insulin receptor substrate; MAPK, mitogen-activated protein kinase; PDK, phosphoinositide-dependent protein kinase 1; PI3K, phosphatidylinositol 3-kinase; PIP2, phosphatidylinositol 4,5-bisphosphate; PIP3, phosphatidylinositol 3,4,5-trisphosphate; PKB, protein kinase B.
Paper: Obesity and Its Metabolic Complications: The Role of Adipokines and the Relationship between Obesity, Inflammation, Insulin Resistance, Dyslipidemia and Nonalcoholic Fatty Liver Disease. Un Ju Jung, et al. Int J Mol Sci. 2014 Apr;15(4):6184-6223. PMC4013623, F3
Pathway figure: Schematic view of insulin signaling pathway in adipose tissue
